Mechanisms by which rLrp inhibits the production of LPS-induced cytokines
The Lrp of Mycobacterium tuberculosis regulates the innate immune response of macrophages. Yuan Liu, et al. Cell Mol Immunol. 2018 Oct;15(10):934-936. PMC6207557, Figure 1

Mechanisms by which rLrp inhibits the production of LPS-induced cytokines. In our study, we found that rLrp inhibited the production of LPS-induced TNF-α, IL-12, and IL-6. rLrp blocked the nuclear translocation of the transcription factor NF-κB and attenuated NF-κB transcriptional activity and DNA binding activity, which was accompanied by the degradation of IαBα. We then found that the binding of TRAF6 to TAK-1 induced by LPS could be blocked by rLrp. Furthermore, in Akt protein kinase-silenced macrophages and TLR2–/– macrophages, rLrp did not attenuate the release of proinflammatory cytokines or the expression of MHC-II molecules and CD86 induced by interferon-γ, indicating that the inhibitory effects of rLrp depend on TLR2 and the activation of the PI3K/Akt pathway. rLrp could also stimulate the rapid phosphorylation/activation of PI3K, Akt and glycogen synthase kinase-3β in macrophages. LPS, lipopolysaccharide; NF-κB, nuclear factor-κB; rLrp, recombinant Lrp; TLR, Toll-like receptor; TNF-α, tumor necrosis factor α; TRAF6, TNF receptor-associated factor 6.

Possible Homo sapiens genes, matched automatically to the figure's text: TRAF6, GSK3B, SOCS3, TLR2, TLR4, MYD88
